MNXR132141: 4-hydroxybenzoyl-CoA thioesterase

Reaction: 3'-dephospho-CoA (MNXM1104543) + 4-hydroxybenzoate (MNXM164) = 4-Hydroxybenzoyl-(3'-dephospho)-CoA (MNXM166384) + H2O (WATER)
Not balanced or not checked.
EC numbers: 3.1.2.23 (4-hydroxybenzoyl-CoA thioesterase)

The same reaction in each source database:
- SABIO-RK 13567: H2O + 4-Hydroxybenzoyl-(3'-dephospho)-CoA = 4-Hydroxybenzoate + 3'-Dephospho-CoA
